EC 2.3.1.295: mycoketide-CoA synthase (BRENDA)
MetaCyc pathways: beta-D-mannosyl phosphomycoketide biosynthesis

Protein:
- Mycobacterium tuberculosis, Mycobacterium tuberculosis H37Rv [Matsunaga 2004, Chopra 2008]

Natural substrates and products:
- a medium-chain acyl-CoA + 5 malonyl-CoA + 5 (S)-methylmalonyl-CoA + 22 NADPH + 22 H+ -> a mycoketide-CoA + 10 CO2 + 10 CoA + 22 NADP+ + 11 H2O; Mycobacterium tuberculosis, Mycobacterium tuberculosis H37Rv [Matsunaga 2004, Chopra 2008]

Substrates and products:
- 9-hydroxy-decanoyl N-acetyl-cysteamine thioester + 5 malonyl-CoA + 5 (S)-methylmalonyl-CoA + 22 NADPH + 22 H+ -> ?; Mycobacterium tuberculosis, Mycobacterium tuberculosis H37Rv [Chopra 2008]
- decanoyl N-acetyl-cysteamine thioester + 5 malonyl-CoA + 5 (S)-methylmalonyl-CoA + 22 NADPH + 22 H+ -> ?; Mycobacterium tuberculosis [Chopra 2008]
- dodecanoyl N-acetyl-cysteamine thioester + 5 malonyl-CoA + 5 (S)-methylmalonyl-CoA + 22 NADPH + 22 H+ -> ?; Mycobacterium tuberculosis, Mycobacterium tuberculosis H37Rv [Chopra 2008]
- hexadecanoyl N-acetyl-cysteamine thioester + 5 malonyl-CoA + 5 (S)-methylmalonyl-CoA + 22 NADPH + 22 H+ -> ?; Mycobacterium tuberculosis, Mycobacterium tuberculosis H37Rv [Chopra 2008]
- hexanoyl N-acetyl-cysteamine thioester + 5 malonyl-CoA + 5 (S)-methylmalonyl-CoA + 22 NADPH + 22 H+ -> ?; Mycobacterium tuberculosis, Mycobacterium tuberculosis H37Rv [Chopra 2008]
- octadecanoyl N-acetyl-cysteamine thioester + 5 malonyl-CoA + 5 (S)-methylmalonyl-CoA + 22 NADPH + 22 H+ -> ?; Mycobacterium tuberculosis [Chopra 2008]
- octanoyl N-acetyl-cysteamine thioester + 5 malonyl-CoA + 5 (S)-methylmalonyl-CoA + 22 NADPH + 22 H+ -> ?; Mycobacterium tuberculosis [Chopra 2008]
- propionyl N-acetyl-cysteamine thioester + 5 malonyl-CoA + 5 (S)-methylmalonyl-CoA + 22 NADPH + 22 H+ -> ?; Mycobacterium tuberculosis [Chopra 2008]
- tetradecanoyl N-acetyl-cysteamine thioester + 5 malonyl-CoA + 5 (S)-methylmalonyl-CoA + 22 NADPH + 22 H+ -> ?; Mycobacterium tuberculosis [Chopra 2008]

Function:
- metabolism (the enzyme is necessary for antigen production, but did not affect synthesis of true isoprenols); Mycobacterium tuberculosis [Matsunaga 2004]

Variants:
- C2226A (inactive); Mycobacterium tuberculosis [Chopra 2008]
- S2672A (inactive); Mycobacterium tuberculosis [Chopra 2008]

Subunits:
- x * 212000, SDS-PAGE; Mycobacterium tuberculosis [Chopra 2008]

Molecular weight:
- 430000 Da (gel filtration); Mycobacterium tuberculosis [Matsunaga 2004]
- 431000 Da (gel filtration); Mycobacterium tuberculosis [Chopra 2008]

Cloning:
- expressed in Escherichia coli BL21(DE3) cells; Mycobacterium tuberculosis [Chopra 2008]
- expressed in Escherichia coli HB101 cells; Mycobacterium tuberculosis [Matsunaga 2004]

Purification:
- Ni-NTA column chromatography and Resource-Q chromatography; Mycobacterium tuberculosis [Chopra 2008]

Names used:
- pks12; Mycobacterium tuberculosis [Matsunaga 2004, Chopra 2008]
- polyketide synthase 12; Mycobacterium tuberculosis [Chopra 2008]

References:
[Matsunaga 2004] Matsunaga, I.; Bhatt, A.; Young, D.C.; Cheng, T.Y.; Eyles, S.J.; Besra, G.S.; Briken, V.; Porcelli, S.A.; Costello, C.E.; Jacobs, W.R.; Moody, D.B. Mycobacterium tuberculosis pks12 produces a novel polyketide presented by CD1c to T cells (2004), J. Exp. Med., 200, 1559-1569 .
[Chopra 2008] Chopra, T.; Banerjee, S.; Gupta, S.; Yadav, G.; Anand, S.; Surolia, A.; Roy, R.P.; Mohanty, D.; Gokhale, R.S. Novel intermolecular iterative mechanism for biosynthesis of mycoketide catalyzed by a bimodular polyketide synthase (2008), PLoS Biol., 6, e163 .